Organism: Homo sapiens
Location: Membrane; Multi-pass membrane protein
General function: Involved in calmodulin binding
Specific function: Forms a voltage-independent potassium channel activated by intracellular calcium. Activation is followed by membrane hyperpolarization. Thought to regulate neuronal excitability by contributing to the slow component of synaptic afterhyperpolarization. The channel is blocked by apamin
Domains: Ion_trans_2 (PF07885), CaMBD (PF02888), SK_channel (PF03530)

Associated metabolites:
Calcium; Miconazole (PMID 8760033, 1376313)

Gene Ontology:
Component: cell part; membrane; membrane part; intrinsic to membrane; integral to membrane
Function: small conductance calcium-activated potassium channel activity; binding; calcium-activated potassium channel activity; calcium activated cation channel activity; cation channel activity; ion channel activity; ion transmembrane transporter activity; substrate-specific transmembrane transporter activity; transmembrane transporter activity; calmodulin binding; transporter activity; protein binding
Process: cation transport; ion transport; transport; monovalent inorganic cation transport; potassium ion transport; establishment of localization

References:
PMID 15489334, PMID 16710414, PMID 9491810, PMID 11501944

Protein: Small conductance calcium-activated potassium channel protein 3 (gene KCNN3, UniProt Q9UGI6, HMDBP07759, locus 1q21.3); also called KCa2.3, SK3, SKCa 3, SKCa3